Organism: Mus musculus (Mouse)

Sub-pathway: betaine aldehyde from choline (cytochrome c reductase route)
Step 1 of 1: Choline dehydrogenase, mitochondrial, gene Chdh, UniProt Q8BJ64, EC 1.1.99.1
  choline + A => betaine aldehyde + AH2 [RHEA:17433] PMID:20371614
  Cofactors: FAD
  Location: Mitochondrion inner membrane. Mitochondrion outer membrane

Sub-pathway: betaine from betaine aldehyde
Step 1 of 1: Alpha-aminoadipic semialdehyde dehydrogenase, gene Aldh7a1, UniProt Q9DBF1, EC 1.2.1.31, 1.2.1.3, 1.2.1.8
  nonanal + NAD(+) + H2O => nonanoate + NADH + 2 H(+) [RHEA:69759]
  (S)-2-amino-6-oxohexanoate + NAD(+) + H2O => L-2-aminoadipate + NADH + 2 H(+) [RHEA:12308]
  betaine aldehyde + NAD(+) + H2O => glycine betaine + NADH + 2 H(+) [RHEA:15305]
  an aldehyde + NAD(+) + H2O => a carboxylate + NADH + 2 H(+) [RHEA:16185]
  hexanal + NAD(+) + H2O => hexanoate + NADH + 2 H(+) [RHEA:67276]
  octanal + NAD(+) + H2O => octanoate + NADH + 2 H(+) [RHEA:44100]
  (E)-non-2-enal + NAD(+) + H2O => (E)-non-2-enoate + NADH + 2 H(+) [RHEA:69767]
  (E)-4-hydroxynon-2-enal + NAD(+) + H2O => (E)-4-hydroxynon-2-enoate + NADH + 2 H(+) [RHEA:67248]
  malonaldehyde + NAD(+) + H2O => 3-oxopropanoate + NADH + 2 H(+) [RHEA:67252]
  Location: [Isoform 1]: Mitochondrion. [Isoform 2]: Cytoplasm, cytosol. Cell membrane. Golgi apparatus membrane. Nucleus
  Function: Aldehyde dehydrogenase enzyme that mediates important protective effects. Protects cells from oxidative stress by metabolizing a number of lipid peroxidation-derived aldehydes. Involved in cellular defense against hyperosmotic stress by metabolizing betaine aldehyde to betaine, an important cellular osmolyte and methyl donor.
  Function: [Isoform 1]: Involved in lysine catabolism in the brain by mediating the conversion of L-aminoadipate-semialdehyde ((S)-2-amino-6-oxohexanoate) to L-2-aminoadipate.
  Function: [Isoform 2]: Acts as a key inhibitor of ferroptosis both by generating membrane NADH and decreasing the level of reactive aldehydes. Recruited to plasma membrane in response to ferroptotic stress and phosphorylation by AMPK, generating membrane NADH to support AIFM2/FSP1 activity, an essential ferroptosis suppressor protein. Also directly inhibits ferroptosis by decreasing lipid peroxidation via consumption of reactive aldehydes, such as 4-hydroxynonenal (4-HNE) and malonaldehyde. Also acts as a regulator of cellular energy homeostasis in response to cellular energy stress, such as starvation and hypoxia, by inhibiting COPI-mediated intracellular transport, thereby reducing cellular energy consumption.
  Evidence for the pathway: experimental (PMID:32969477)

Pathway: betaine biosynthesis via choline pathway (amine and polyamine biosynthesis) in Mus musculus (Mouse).
